Acetyl-coenzyme A synthetase 2-like, mitochondrial (gene ACSS1, UniProt Q9NUB1, HMDBP00042, locus 20p11.23-p11.21); also called AceCS2, Acetate--CoA ligase 2, Acetyl-CoA synthetase 2, Acyl-CoA synthetase short-chain family member 1

Organism: Homo sapiens
Type: enzyme
EC: 6.2.1.1, 6.2.1.17
Location: Mitochondrion matrix
General function: Involved in acetate-CoA ligase activity
Specific function: Important for maintaining normal body temperature during fasting and for energy homeostasis. Essential for energy expenditure under ketogenic conditions (By similarity). Converts acetate to acetyl-CoA so that it can be used for oxidation through the tricarboxylic cycle to produce ATP and CO(2).
Domains: AMP-binding (PF00501)

Reactions:
reaction R00235 (experimental data)
reaction R00236 (experimental data)
reaction R00316 (experimental data)
reaction R00926 (experimental data)
reaction R01354 (experimental data)

Associated metabolites:
Acetic acid; Adenosine monophosphate; Propionic acid; Pyrophosphate; Adenosine triphosphate; Acetyl-CoA; Propionyl-CoA; Coenzyme A; Phosphate; Propinol adenylate; Acetyl adenylate; Adenosine tetraphosphate

Pathways:
Disulfiram Action Pathway (SMP00429); Ethanol Degradation (SMP00449); Glycolysis / Gluconeogenesis (map00010); Malonic Aciduria (SMP00198); Malonyl-coa decarboxylase deficiency (SMP00502); Methylmalonic Aciduria Due to Cobalamin-Related Disorders (SMP00201); Propanoate metabolism (map00640); Propanoate metabolism (map00640); Pyruvate metabolism (map00620)

Gene Ontology:
Biological process: xenobiotic metabolic process; acetate biosynthetic process; acetyl-CoA biosynthetic process; acetyl-CoA biosynthetic process from acetate; ethanol oxidation; propionate biosynthetic process
Cellular component: mitochondrial matrix
Function: binding; catalytic activity; nucleoside binding; purine nucleoside binding; adenyl nucleotide binding; adenyl ribonucleotide binding; ligase activity; ligase activity, forming carbon-sulfur bonds; coa-ligase activity; amp binding; acetate-coa ligase activity
Molecular function: ATP binding; acetate-CoA ligase activity; AMP binding
Process: metabolic process

References:
PMID 14702039, PMID 15489334, PMID 19608861, PMID 11780052, PMID 11347906, PMID 12168954, PMID 16788062, PMID 19535340